# The Zip8 Regulator 1 (Zip8R1) Family (TC 8.A.206)

Transporter Classification Database family. Class 8: Accessory Factors Involved in Transport; subclass 8.A: Auxiliary transport proteins.

The Zip8 Regulator 1 (Zip8R1) Family C9orf85 and CXorf38 are two previously uncharacterized human proteins associated with ZIP8 malfunction (Tan et al. 2022). The former protein has 179 aas and possibly one C-terminal TMS. Human metal cation symporter ZIP8 (SLC39A8) is a member of the solute carrier family responsible for intracellular transport of essential micronutrients, including manganese, selenium, and zinc. Previously, Tan et al. 2022 established a ZIP8-knockout (KO) human cell model and explored how the expression of ZIP8 could contribute to a range of human diseases. C9orf85 and CXorf38 were amongst the top-10 most downregulated proteins in a Zip8 knockout mutant, and their expressions could be selectively induced by essential micronutrients. Analyses indicated a positive correlation between the gene expressions of ZIP8 and C9orf85 or CXorf38. The differentially expressed proteins identified in ZIP8-KO cells could be potential targets for diagnosing and/or treating human ZIP8-associated diseases, including malnutrition, viral infection, and cancers (Tan et al. 2022). Amoung it's homologs is a large serine/threonine-protein phosphatase 6 regulatory ankyrin repeat subunit B-like protein and many others.